Interaction between two known Egr1 target genes, PTEN and fibronectin achieves a delicate balance between attachment and apoptosis of detached cells (anoikis)
The transcription factor Egr1 is a direct regulator of multiple tumor suppressors including TGFβ1, PTEN, p53 and fibronectin. Veronique Baron, et al. Cancer Gene Ther. ;13(2):115-124. PMC2455793, F1

Potential interaction between two known Egr1 target genes, PTEN and fibronectin achieves a delicate balance between attachment and apoptosis of detached cells (anoikis). It is known that Egr1 directly stimulates the expression and secretion of functional fibronectin leading to RGD-dependent attachment and FAK activation. This pathway activates Akt in other systems thereby inhibiting apoptosis and promoting survival. Cells with decreased attachment properties – a manifestation of transformation - experience relatively increased PTEN-mediated inhibition of Akt and increased apoptosis (anoikis). Thus Egr1 favors attachment and survival of normal cells but apoptosis of abnormal forms with deficient attachment properties.

Automatic matches of the figure's words to Homo sapiens gene names (unchecked): CTNNB1, FAS, BAD, PTEN, EGR1
